MNXR202804: reaction in the MetaNetX namespace

Reaction: CoA + a dicarboxylate = omega-dicarboxyl-CoA + H2O
Not balanced or not checked.
Compounds:
- CoA (MNXM727276; chebi:57287), C21H32N7O16P3S, charge -4, SMILES CC(C)(COP(=O)([O-])OP(=O)([O-])OC[C@H]1O[C@@H](N2C=NC3=C2N=CN=C3N)[C@H](O)[C@@H]1OP(=O)([O-])[O-])[C@@H](O)C(=O)NCCC(=O)NCCS
- a dicarboxylate (MNXM735802; chebi:28965), C2O4*, charge -2, SMILES O=C([O-])[*]C(=O)[O-]
- omega-dicarboxyl-CoA (MNXM732247; chebi:133241), C23H31N7O19P3S*, charge -5, SMILES CC(C)(COP(=O)([O-])OP(=O)([O-])OC[C@H]1O[C@@H](N2C=NC3=C2N=CN=C3N)[C@H](O)[C@@H]1OP(=O)([O-])[O-])[C@@H](O)C(=O)NCCC(=O)NCCSC(=O)[*]C(=O)[O-]
- H2O (WATER; mnx:WATER), H2O, charge 0, SMILES [H]O[H]

The same reaction in each source database:
- Rhea 78267: omega-dicarboxyl-CoA + H2O = a dicarboxylate + CoA + H(+)
